A KEGG ortholog group

Functional classification:
  KEGG Orthology (KO) > Brite Hierarchies > Protein families: genetic information processing > Transcription factors
  Transcription factors > Eukaryotic type > Zinc finger > Cys2HisCys zinc factors

The ortholog described above: suppression of tumorigenicity 18 protein
KEGG ortholog K24386
Symbol: ST18

Genes in model organisms:
  Homo sapiens (human): ST18
  Mus musculus (house mouse): St18
  Rattus norvegicus (rat): St18
  Danio rerio (zebrafish): st18

References:
  Jandrig B et al. ST18 is a breast cancer tumor suppressor gene at human chromosome 8q11.2. Oncogene 23:9295-302 (2004) doi:10.1038/sj.onc.1208131
